Vacuole
Organism: Homo sapiens
Source: UniProt keyword, keyword

Members (6):
- ABCC11, RAB29, SLC22A17, TMEM138, VMP1, YWHAB